4-methylumbelliferyl glucoside (cpd23035) in ModelSEED biochemistry

formula C16H18O8, charge 0, mass 338.0; SMILES Cc1cc(=O)oc2cc(O[C@@H]3O[C@H](CO)[C@@H](O)[C@H](O)[C@H]3O)ccc12; InChIKey YUDPTGPSBJVHCN-YMILTQATSA-N

Synonyms: 4-MU-glucoside

MetaCyc CPD-11641

Formed in:
- beta-D-Glucose + Hymecromone => H2O + 4-methylumbelliferyl glucoside (rxn21109)
- D-Glucose + Hymecromone => H2O + 4-methylumbelliferyl glucoside (rxn46049)
Consumed in:
- Malonyl-CoA + 4-methylumbelliferyl glucoside <=> CoA + 4-methylumbelliferone 6'-O-malonylglucoside (rxn23116, EC 2.3.1.-)